Automatic matches of the figure's words to Homo sapiens gene names (unchecked): FAS, SMAD6, RUNX2, MSC

Caption: Recipient T-lymphocytes govern Mesenchymal stem cell (MSC)-based bone regeneration via IFN-γ and TNF-α. Recipient T-cells secrete IFN-γ to inhibit osteogenic differentiation of implanted MSCs by inducing Smad6/Runx2 signaling and TNF-α to trigger apoptotic pathway via activation of caspase 8 and caspase 3. However, a combination of IFN-γ and TNF-α treatment initiates FAS internalization and accelerates caspase 8/3 apoptotic process. As a novel strategy to improve MSC-mediated bone regeneration, local administration of aspirin or systemic infusion of Tregs can reduce the levels of IFN-γ and TNF-α, thereby protecting implanted MSCs from recipient T-cell attack.
Paper: Interplay between Mesenchymal Stem Cells and Lymphocytes. L. Wang, et al. J Dent Res. 2012 Nov;91(11):1003-1010. PMC3490280, F2
Pathway figure: Recipient T-lymphocytes govern Mesenchymal stem cell (MSC)-based bone regeneration via IFNG and TNFA
